Organism: Homo sapiens

Regulation collected from pathway and interaction resources:
CDK5 (Cyclin-dependent kinase 5) acts on [this gene product] [SIGNOR, phosphoELM; PMID 15489224]
CDK5+CDK5R1 complex activates [this gene product] [SIGNOR; PMID 15489224]
Signalling regulators without a cited paper, each acts on [this gene product]: CDK2 [HPRD, PhosphoSite, iPTMnet, phosphoELM]
Phosphorylation at Ser228 by CDK5 [KEA, SIGNOR; PMID 15489224]; CDK5R1 [KEA, SIGNOR; PMID 15489224]
Phosphorylation at Ser234 by CDK2 [HPRD, PhosphoSite, phosphoELM]
Phosphorylation at Ser236 by CDK2 [HPRD, PhosphoSite, phosphoELM]
Phosphorylation at Ser237 by CDK2 [HPRD, PhosphoSite, phosphoELM]
Phosphorylation at Thr244 by CDK2 [HPRD, PhosphoSite, phosphoELM]
Binding partners, no direction known: BRMS1 [HINT, Lit-BM-17, SPIKE; PMID 14581478, 16919237, 17145710]; HDAC1 [HINT, HPRD; PMID 11909966, 23752268, 26496610, 33961781, 35271311]; SIN3A [HINT, Lit-BM-17; PMID 11909966, 33961781, 12724404, 26186194]; SIN3B [HINT, Lit-BM-17; PMID 11909966, 33961781, 26186194]

Intercellular roles and location: intracellular

Target: SUDS3
Identifier: Q9H7L9
Protein name: Sin3 histone deacetylase corepressor complex component SDS3